Kinetic measurements of one enzymatic reaction
Solanum tuberosum: sucrose synthase (EC 2.4.1.13), P10691.
  forward direction; rate law Michaelis-Menten; recombinant; pH 8, 30 °C; Vmax 2.333e-06 katal g^-1, Km(UDP-N-acetyl-D-glucosamine) 0.00076 M, kcat/Km(UDP-N-acetyl-D-glucosamine) 1200 M^-1 s^-1, concentration(D-Fructose) 0.01 M, kcat 0.9 s^-1
Solanum tuberosum: sucrose synthase (EC 2.4.1.13), P10691. Source: Expression, purification and characterization of recombinant sucrose synthase 1 from Solanum tuberosum L. for carbohydrate engineering (PMID 14711497).
  forward direction; rate law Michaelis-Menten; recombinant; pH 8, 30 °C; Vmax 4.5e-07 ± 1.667e-08 katal g^-1, Km(UDP-N-acetyl-D-glucosamine) 0.00077 ± 0.0001 M

Reaction: D-Fructose + UDP-N-acetyl-D-glucosamine <-> UDP + 2-Acetamido-2-deoxy-alpha-D-glucopyranosyl-beta-D-fructofuranoside (SABIO-RK)